MNXR144727: UDP-L-Ara4N formyltransferase

Reaction: (6R)-10-formyltetrahydrofolate + uridine 5''-diphospho- = (6S)-5,6,7,8-tetrahydrofolate + uridine 5''-diphospho-one
Not balanced or not checked.

The same reaction in each source database:
- ModelSEED rxn10381 (UDP-L-Ara4N formyltransferase; ULA4NFT): 10-Formyltetrahydrofolate + uridine 5''-diphospho- = Tetrahydrofolate + uridine 5''-diphospho-one
